TMEM167B (transmembrane protein 167B)
Signalling relations curated in SPIKE. Organism: Homo sapiens.

Upstream: MYC inhibits (-) TMEM167B by transcription regulation. MYC putative target genes [Zeller 2006, PMID 17093053]